monascin
Homo sapiens, Comparative Toxicogenomics Database, MeSH C517880

Monascin results in increased expression of protein:
- GLO1 (PMID 23954466)
- PPARG (PMID 22381257)

Monascin affects the localization of protein:
- NFE2L2 (PMID 23331247)
- PPARG (PMID 23954466)

Monascin results in increased expression of mRNA:
- NFE2L2 (PMID 23331247)

Monascin results in increased phosphorylation of protein:
- NFE2L2 (PMID 23954466)

Monascin results in decreased phosphorylation of protein:
- PPARG (PMID 22381257)

Interactions in context:
- monascin inhibits the reaction [S100B protein results in decreased expression of GCLM mRNA] (PMID 23331247)
- NFE2L2 mutant form inhibits the reaction [monascin inhibits the reaction [S100B protein results in decreased expression of GCLM mRNA]] (PMID 23331247)
- monascin inhibits the reaction [S100B protein results in decreased expression of HMOX1 mRNA] (PMID 23331247)
- NFE2L2 mutant form inhibits the reaction [monascin inhibits the reaction [S100B protein results in decreased expression of HMOX1 mRNA]] (PMID 23331247)
- monascin inhibits the reaction [S100B protein results in increased expression of IL1B protein] (PMID 23331247)
- NFE2L2 mutant form inhibits the reaction [monascin inhibits the reaction [S100B protein results in increased expression of IL1B protein]] (PMID 23331247)
- monascin inhibits the reaction [Ovalbumin results in increased expression of IL6 mRNA] (PMID 22381257)
- monascin inhibits the reaction [Ovalbumin results in increased expression of IL6 protein] (PMID 22381257)
- monascin inhibits the reaction [Ovalbumin results in increased secretion of IL6 protein] (PMID 22381257)
- monascin inhibits the reaction [S100B protein results in increased expression of KEAP1 protein] (PMID 23331247)
- monascin inhibits the reaction [S100B protein results in increased expression of and affects the localization of NCF1 protein] (PMID 23331247)
- monascin inhibits the reaction [S100B protein results in decreased expression of NFE2L2 protein] (PMID 23331247)
- monascin promotes the reaction [S100B protein affects the localization of NFE2L2 protein] (PMID 23331247)
- NFE2L2 mutant form inhibits the reaction [monascin inhibits the reaction [S100B protein results in increased expression of TNF protein]] (PMID 23331247)
- monascin inhibits the reaction [Ovalbumin results in increased expression of NOS2 protein] (PMID 22381257)
- monascin inhibits the reaction [Ovalbumin results in increased expression of PTGS2 protein] (PMID 22381257)
- monascin inhibits the reaction [S100B protein results in increased expression of TNF protein] (PMID 23331247)
- monascin inhibits the reaction [[Ovalbumin co-treated with 2-chloro-5-nitrobenzanilide] results in increased expression of TNF protein] (PMID 22381257)
- monascin inhibits the reaction [[Ovalbumin co-treated with MK-886] results in increased expression of TNF protein] (PMID 22381257)
- monascin inhibits the reaction [Ovalbumin results in increased expression of TNF mRNA] (PMID 22381257)
- monascin inhibits the reaction [Ovalbumin results in increased expression of TNF protein] (PMID 22381257)
- monascin inhibits the reaction [Ovalbumin results in increased secretion of TNF protein] (PMID 22381257)

Effects on cell and tissue processes:
- monascin inhibits the reaction [S100B protein affects protein kinase C activity], in Monocytes, Cell Line, Tumor (PMID 23331247)
- NFE2L2 mutant form inhibits the reaction [monascin inhibits the reaction [S100B protein affects protein kinase C activity]], in Monocytes, Cell Line, Tumor (PMID 23331247)
- monascin inhibits the reaction [S100B protein results in increased reactive oxygen species metabolic process], in Monocytes, Cell Line, Tumor (PMID 23331247)
- NFE2L2 mutant form inhibits the reaction [monascin inhibits the reaction [S100B protein results in increased reactive oxygen species metabolic process]], in Monocytes, Cell Line, Tumor (PMID 23331247)
